Reaction: H2O + IMP <-> Phosphate + Inosine (SABIO-RK)

Bos taurus: 5'-nucleotidase (EC 3.1.3.5). Source: Biochemical and mass spectrometric characterization of soluble ecto-5'-nucleotidase from bull seminal plasma (PMID 12608891).
  H2O + IMP => Inosine + Phosphate; tissue prostate fluid; rate law Michaelis-Menten; pH 7.5, 37 °C; Km(IMP) 0.00015 ± 6e-06 M, Vmax 0.0001358 ± 7.5e-06 katal g^-1, Vmax/Km(IMP) 0.9055 ± 0.09084 katal M^-1 g^-1, concentration(unknown compound) 1.6e-05 to 2.6e-05 mg/ml
  IMP + H2O => Phosphate + Inosine; tissue prostate fluid; rate law Michaelis-Menten; pH 7.5, 37 °C; concentration(unknown compound) 1.6e-05 to 2.6e-05 mg/ml, Vmax/Km(IMP) 14.41 ± 0.4887 katal M^-1 g^-1, Vmax 0.001009 ± 8.4e-05 katal g^-1, Km(IMP) 7e-05 ± 7e-06 M
  H2O + IMP => Phosphate + Inosine; tissue prostate fluid; rate law Michaelis-Menten; pH 7.5, 37 °C; Vmax 0.0007975 ± 5.317e-05 katal g^-1, Vmax/Km(IMP) 13.29 ± 0.2842 katal M^-1 g^-1, Km(IMP) 6e-05 ± 4e-06 M, concentration(unknown compound) 1.6e-05 to 2.6e-05 mg/ml
  IMP + H2O => Inosine + Phosphate; tissue prostate fluid; rate law Michaelis-Menten; pH 7.5, 37 °C; concentration(unknown compound) 1.6e-05 to 2.6e-05 mg/ml, Vmax/Km(IMP) 10.12 ± 0.2373 katal M^-1 g^-1, Km(IMP) 7e-05 ± 7e-06 M, Vmax 0.0007087 ± 8.7e-05 katal g^-1
Bos taurus: 5'-nucleotidase (EC 3.1.3.5), NT5E (Q05927). Source: Purification and properties of bovine liver plasma membrane 5' nucleotidase (PMID 6317380).
  IMP + H2O => Inosine + Phosphate; tissue liver; pH 7.4, 37 °C; concentration(unknown compound) 0.0925 mg/ml, concentration(IMP) 1e-05 to 0.001 M, Vmax 6e-06 mol s^-1 g^-1, Km(IMP) 0.000116 M
  IMP + H2O => Inosine + Phosphate; tissue liver; pH 7.4, 37 °C; concentration(unknown compound) 0.0001 mg/ml, Km(IMP) 5.19e-05 M, Vmax 0.003617 mol s^-1 g^-1, concentration(IMP) 1e-05 to 0.001 M
Homo sapiens: 5'-nucleotidase (EC 3.1.3.5).
  IMP + H2O => Phosphate + Inosine; rate law Michaelis-Menten; pH 6.5, 37 °C; Km(IMP) 0.00057 M, concentration(Mg2+) 0.05 M, Vmax 2.333e-05 mol s^-1 g^-1, concentration(IMP) 0.0001 to 0.009 M
Homo sapiens: 5'-nucleotidase (EC 3.1.3.5). Source: Human placental cytoplasmic 5'-nucleotidase. Kinetic properties and inhibition (PMID 3001058).
  H2O + IMP => Inosine + Phosphate; tissue placenta; rate law Michaelis-Menten; pH 7.4, 37 °C; Vmax 0.0001333 mol s^-1 g^-1, concentration(IMP) 5e-06 to 0.0001 M, concentration(unknown compound) 0.001 mg/ml, Km(IMP) 3e-05 M
  IMP + H2O => Phosphate + Inosine; tissue placenta; inhibited by ATP; rate law Competitive inhibition; pH 7.4, 37 °C; Ki(ATP) 0.0001 M, concentration(unknown compound) 0.001 mg/ml, concentration(IMP) 5e-06 to 0.0005 M, concentration(ATP) 0.0001 M
  IMP + H2O => Inosine + Phosphate; tissue placenta; inhibited by ADP; rate law Competitive inhibition; pH 7.4, 37 °C; concentration(IMP) 5e-06 to 0.0005 M, Ki(ADP) 1.5e-05 M, concentration(ADP) 2e-05 M, concentration(unknown compound) 0.001 mg/ml
  H2O + IMP => Phosphate + Inosine; tissue placenta; rate law Noncompetitive product inhibition; pH 7.4, 37 °C; Ki(Phosphate) 0.065 M, concentration(IMP) 5e-06 to 0.0005 M, concentration(unknown compound) 0.001 mg/ml, Ki(Phosphate) 0.019 M, concentration(Phosphate) 0.025 M
Homo sapiens: 5'-nucleotidase (EC 3.1.3.5), NT5C1A (Q9BXI3), NT5C2 (P49902), NT5C3A (Q9H0P0), NT5C1B (Q96P26). Source: Metabolism in human cells of the D and L enantiomers of the carbocyclic analog of 2`-deoxyguanosine: substrate activity with deoxycytidine kinase, mitochondrial deoxyguanosine kinase, and 5`-nucleotidase (PMID 9593124).
  Phosphate + Inosine => IMP + H2O; tissue HEp-2 cell; rate law Michaelis-Menten; recombinant; pH 6.5; Vmax 0.0004444 mol s^-1 g^-1, concentration(Phosphate) 0.005 M, concentration(IMP) 0.01 M, Km(Inosine) 0.009 M
Mus musculus: 5'-nucleotidase (EC 3.1.3.5), Nt5c2 (Q3V1L4). Source: Activity profiles of deoxynucleoside kinases and 5`-nucleotidases in cultured adipocytes and myoblastic cells: insights into mitochondrial toxicity of nucleoside analogs (PMID 15748706).
  H2O + IMP => Inosine + Phosphate; tissue 3T3-L1 cell; concentration(IMP) 0.0002 M, concentration(Enzyme) 0.08 to 0.2 mg/ml, specific enz. activity 1.238e-08 ± 3.033e-09 mol s^-1 g^-1
  IMP + H2O => Inosine + Phosphate; tissue 3T3-L1 cell; specific enz. activity 1.572e-08 ± 1.95e-09 mol s^-1 g^-1, concentration(IMP) 0.0002 M, concentration(Enzyme) 0.08 to 0.2 mg/ml
Rattus norvegicus: 5'-nucleotidase (EC 3.1.3.5).
  IMP + H2O => Phosphate + Inosine; rate law Michaelis-Menten; pH 6.5, 37 °C; concentration(IMP) 0 to 0.006 M, Km(IMP) 0.001 M, Vmax 0.0001983 mol s^-1 g^-1, concentration(Mg2+) 0.05 M
  IMP + H2O => Phosphate + Inosine; rate law Michaelis-Menten; pH 6.5, 37 °C; concentration(Mg2+) 0.05 M, Vmax 0.0003583 mol s^-1 g^-1, Km(IMP) 0.0048 M, concentration(Phosphate) 0.001 M, concentration(IMP) 0 to 0.0027 M
  IMP + H2O => Inosine + Phosphate; rate law Michaelis-Menten; pH 6.5, 37 °C; Vmax 0.0003583 mol s^-1 g^-1, Km(Mg2+) 0.0035 M, concentration(IMP) 0.003 M, concentration(Na+) 0.5 M, concentration(Mg2+) 0 to 0.05 M
  IMP + H2O => Phosphate + Inosine; rate law Michaelis-Menten; pH 6.5, 37 °C; concentration(Na+) 0.5 M, concentration(Co2+) 0 to 0.05 M, Vmax 0.000225 mol s^-1 g^-1, Km(Co2+) 0.0027 M, concentration(IMP) 0.003 M
  H2O + IMP => Phosphate + Inosine; rate law Michaelis-Menten; pH 6.5, 37 °C; concentration(IMP) 0.003 M, concentration(Na+) 0.5 M, concentration(Mn2+) 0 to 0.003 M, Vmax 7.883e-05 mol s^-1 g^-1, Km(Mn2+) 0.0001 M
Rattus norvegicus: 5'-nucleotidase (EC 3.1.3.5). Source: Activity profiles of deoxynucleoside kinases and 5`-nucleotidases in cultured adipocytes and myoblastic cells: insights into mitochondrial toxicity of nucleoside analogs (PMID 15748706).
  H2O + IMP => Inosine + Phosphate; tissue myoblast cell line; specific enz. activity 5.532e-08 ± 8.983e-09 mol s^-1 g^-1, concentration(IMP) 0.0002 M, concentration(Enzyme) 0.08 to 0.2 mg/ml
  IMP + H2O => Inosine + Phosphate; tissue myoblast cell line; concentration(Enzyme) 0.08 to 0.2 mg/ml, specific enz. activity 4.095e-08 ± 1.35e-09 mol s^-1 g^-1, concentration(IMP) 0.0002 M
Rattus norvegicus: 5'-nucleotidase (EC 3.1.3.5), Nt5c3b (Q6AYP7). Source: Purification and some properties of cytosol 5'-nucleotidase from rat liver (PMID 6260203).
  H2O + IMP => Inosine + Phosphate; tissue liver; activated by Na+, Mg2+; rate law Michaelis-Menten; pH 6.5, 37 °C; Vmax 0.0003583 mol s^-1 g^-1, concentration(IMP) 0 to 0.006 M, Km(IMP) 0.0002 M, concentration(Na+) 0.5 M, concentration(Mg2+) 0.05 M